Pathway figure: MiR-519d impedes cisplatin-resistance in breast cancer stem cells by down-regulating the expression of MCL-1
Paper: MiR-519d impedes cisplatin-resistance in breast cancer stem cells by down-regulating the expression of MCL-1. Qing Xie, et al. Oncotarget. 2017 Mar 28;8(13):22003-22013. PMC5400641, F8
Text mining of the figure suggests these Homo sapiens genes: XIAP, DIABLO, MCL1

Caption: Combination with miR-519d and cisplatin induces the damage of mitochondria, resulting in the release of cytochrome C and Smac/DIABLO. Subsequently, caspases are activated and apoptosis is occurred.
